Fenretinide (part 1 of 2)
Mus musculus, Comparative Toxicogenomics Database, MeSH D017313

Fenretinide results in increased expression of mRNA:
- A1cf, Aaas, Aadac, Aass, Abca1, Abca3, Abca5, Abcb1b, Abcc3, Abcc4, Abcc9, Abcg2, Abhd12, Abhd14b, Abhd6, Abhd8, Abi3, Acacb, Acadvl, Acer3, Acot1, Acot2, Acot4, Acot7, Acp3, Acsbg1, Acsl3, Acsl4, Acsl5, Acsm3, Acsm5, Acta2, Actl6a, Actn1, Acvr1b, Ada, Adam11, Adamdec1, Adamts1, Adamts4, Adamts9, Adck5, Adcy3, Adcy4, Adgra2, Adgrg1, Adgrg2, Adgrg3, Adgrl1, Adgrl2, ADH1C, Adm, Adora1, Adora2b, Adss1, Adtrp, Aebp1, Aebp2, Aen, Afap1l1, Afap1l2, Afdn, Afmid, Agfg2, Agrn, Agtr1a, Agxt2, Ahctf1, Ahcy, Aifm3, Aig1, Ajuba, Ak4, Akap1, Akr1b10, Akr1c19, Akt3, Aktip, Alad, Aldh18a1, Aldh4a1, Aldh8a1, Aldob, Aldoc, Alox12, Alpl, Amigo2, Amn, Amot, Ampd2, Angpt2, Angpt4, Ank1, Ank3, Ankdd1b, Ankrd28, Ankrd33b, Ankrd37, Ankrd54, Anks4b, Ano1, Anxa3, Aoc1, Dao, Aopep, Ap1m2, Ap1s2, Apaf1, Apbb2, Apln, Aplnr, Apoc1, Apoc3, Apod, Apold1, Aprt, Aqp2, Aqp9, Arf6, Arg1, Arglu1, Arhgap11a, Arhgap12, Arhgap18, Arhgap28, Arhgap42, Arhgap44, Arhgdig, Arhgef15, Arhgef16, Arhgef19, Arhgef25, Arhgef26, Arhgef28, Arhgef5, Arid5a, Arih2, Arl4c, Arl6, Armc6, Armcx2, Armcx4, Arrdc2, Arrdc4, Art4, Arvcf, As3mt, Asb11, Asf1b, Aspg, Ass1 (PMID 28973697)
- Atad2, Atat1, Atf3, Atg4a, Atoh8, Atp10b, Atp11a, Atp11c, Atp1a1, Atp1b1, Atp2a2, Atp4a, Atp5if1, Atp5mc2, Atp8a1, Atp8b1, Atxn2, Aunip, Aurka, Avpr1a, Axin2, Azgp1, Azin1, B3gnt2, B3gnt7, B4galnt1, B4galnt2, B4galnt3, B4galt3, B4galt4, B4galt5, B4galt6, B9d1, B9d2, Bace2, Bach1, Bag2, Baiap2l1, Baiap3, Bambi, Bambi-ps1, Basp1, Bax, Baz1a, Bbox1, Bbs1, Bbs4, Bcas3, Bcat1, Bckdha, Bcl2a1a, Bcl2l1, Bcl2l11, Bcl2l14, Bcl3, Bcl7a, Bclaf1, Bdh1, Bdh2, Bend4, Bex1, Bex3, Bhlhe40, Bicc1, Bik, Birc2, Birc3, Birc5, Blnk, Bloc1s2, Bltp1, Bmp4, Bmp7, Bok, Brd8, Bspry, Btbd3, Btg1, Btg3, Bvht, C11ORF52, C11ORF96, C16ORF89, C1ORF210, C1ORF54, C1qtnf4, C1qtnf5, C20ORF96, C21ORF91, C22ORF23, C3, C4bp, C4ORF46, C5ar1, C8b, C8g, C9ORF152, Ca14, Ca2, Ca8, Cabcoco1, Cad, Cadm1, Cadps2, Calcrl, Cald1, Calhm6, Calm1, Calml4, Calr3, Camk2g, Camk2n1, Camsap3, Camta1, Canx, Capg, Capn5, Carmil1, Caskin2, Casp4, Casq2, Cbarp, Cbfb, Cbln1, Cbx6, Cby1, Ccdc107, Ccdc136, Drc12, Ccdc157, Ccdc162, Ccdc166, Ccdc181, Ccdc30, Ccdc34, Ccdc40, Ccdc57, Ccdc85b, Ccdc86, Ccdc88c, Ccl17, Ccl2, CCL21, Ccl24, Ccl28, Ccl4, Ccl7, Ccn1, Ccn2, Ccna2 (PMID 28973697)
- Ccnb1, Ccnb2, Ccnd1, Ccnf, Ccnl1, Ccno, Ccny, Ccp110, Ccr1, Cd109, Cd14, Cd200, Cd24a, Cd276, Cd34, Cd38, Cd40, Cd52, Cd82, Cd83, Cd9, Cd93, Cda, Cdc14b, Cdc20, Cdc25a, Cdc42, Cdc42bpg, Cdc42ep3, Cdca2, Cdca3, Cdca8, Cdcp1, Cdh1, Cdh16, Cdh2, Cdh5, Cdhr2, Cdhr3, Cdhr5, Cdk1, Cdk17, Cdk18, Cdk4, Cdk6, Cdkl1, Cdkl5, Cdkn1a, Cdon, Cds1, Cds2, Cdt1, Cdv3, Ceacam1, Cebpb, Cebpd, Celf4, Cemip2, Cenpa, Cenpf, Cenpn, Cenpq, Cenpt, Cenpv, Cep164, Cep170b, Cep19, Cep44, Cep83, Cep83os, Ces1f, Ces2e, Cetn4, Cfap119, Cfap126, Cfap141, Cfap20, Cfap54, Cfap96, Cfh, Cfi, Cgn, Cgref1, Chaf1b, Chchd10, Chd3, Chd9, Chdh, Chek2, Chic2, Chka, Chmp4c, Chrna2, Chrnb1, Chst11, Chst15, Cib1, Cidea, Cideb, Cimap1b, Cimap3, Cimip5, Cirbp, Cited4, Ckap2, Ckap4, Ckb, Cklf, Cks2, Clca3a1, Clcn3, Cldn10, Cldn2, Cldn3, Cldn4, Cldn7, Clec14a, Clec1a, Clec2d, Clec4d, Clec4n, Clec7a, Clic1, Clic5, Clic6, Clmn, Clrn3, Cmip, Cmtm3, Cmtm4, Cmtm8, Cndp2, Cnmd, Cnn1, Cnn2, Cnn3, Cnot4, Cnot6, Cobl, Col27a1, Col4a4, Col4a6, Copg2os2, Coq8a, Corin, Coro1c, Coro2a, Cotl1, Cox6b2, Cox7c (PMID 28973697)
- Cox8b, Coxfa4l3, Cp, Cpe, Cpm, Cpn1, Cpn2, Cpt1a, Cpt1b, Cpt1c, Cpxm2, Cracdl, Crat, Crb3, Creb3l2, Crip1, Crip2, Crispld1, Crispld2, Crlf2, Crls1, Crocc, Crygc, Crym, Csdc2, Csf3, Csf3r, Csgalnact1, Csnk1a1, Csnk1g1, Csnk1g3, Cspp1, Csrnp1, Csrp1, Csrp2, Ctf1, Cth, Ctla2a, Ctnnbip1, Ctps1, Ctr9, Ctsb, Ctsh, Cttnbp2nl, Ctxn1, Cuedc1, Cul7, Cutal, Cuzd1, Cx3cl1, Cxadr, Cxcl10, Cxcl12, Cxcl16, Cxcr4, Cxxc5, Cyb561, Cyb561d2, Cygb, Cyp1a2, Cyp1b1, Cyp26a1, Cyp26b1, CYP2A6, Cyp2c54, Cyp2c70, Cyp2d22, Cyp2d9, Cyp39a1, CYP3A7, Cyp7b1, Cys1, Cystm1, Cyth1, Dab2, Dagla, Dancr, Dapk2, Dbf4, Dbndd2, Dcaf12l1, Dcaf7, Dcbld1, Dchs1, Dclk3, Dcxr, Ddah1, Ddah2, Ddc, Ddhd1, Ddhd2, Ddi2, Ddit4, Ddit4l, Ddr1, Ddx17, Ddx39a, Ddx3x, Def6, Defb42, Degs2, Dennd3, Dennd5b, Depdc1b, Depdc7, Des, Dgkh, Dgkz, Dhfr, Dhx35, Dio1, Dio2, Dkk3, Dlg3, Dlg5, Dlgap1, Dll1, Dlst, Dmd, Dmkn, Dnaaf2, Dnaaf9, Dnah11, Dnai1, Dnai4, Dnaja4, Dnajb13, Dnajc10, Dnajc12, Dnajc13, Dnajc22, Dnajc28, Dnajc6, Dnajc9, Dnali1, Dnase1l2, Dnmt1, Dpep1, Dph3, Dph5, Dpm1, Dpp4, Dpy30, Dpyd, Dpysl3, Drc1, Drd1, Dsg2, Dsp, Dstn (PMID 28973697)
- Dstyk, Dusp14, Dusp16, Dusp6, Dync2i2, Dynll1, DYNLT1, Dynlt2b, Dynlt4, Dyrk3, Dzip1l, E2f5, E2f7, Eci1, Ecrg4, Ecscr, Eda2r, Eddm13, Edn1, Ednrb, Eeig1, Efcab7, Efna1, Efna4, Efnb2, Efr3b, Egfl7, Egln3, Ehd4, Eif2b2, Eif3i, Eif5, Elf3, Elk3, Ell, Elof1, Elovl3, Elp6, Emb, Emcn, Emilin1, Enah, Enc1, Eng, Enho, Enpp3, Entpd4, Entpd7, Entpd8, Entrep1, Eny2, Epb41l3, Epb41l4a, Epb41l4b, Epb41l5, Epcam, Epha1, Epha2, Ephb4, Ephx1, Ephx2, Eppk1, Eps8, Eps8l2, Erap1, Erbb3, Erbin, Ercc1, Erf, Erg28, Ergic1, Esam, Esr1, Esrp2, Esrrg, Etfbkmt, Etfrf1, Ethe1, Ets1, Ets2, Etv1, Etv3, Etv6, Eva1a, Eva1c, Exoc3l2, Exoc3l4, Exph5, Ezr, F10, F11r, F2r, F2rl1, Faah, Fads1, Fads2, Fads6, Fam107b, Fam110d, Fam13a, Fam149a, Fam167b, Fam171a1, Fam171a2, Fam174b, Fam181b, Fam184a, Fam204a, Fam216a, Fam216b, Fam228b, Fam234b, Fam241b, Fam3c, Fam43a, Fam47e, Fam81a, Sack1h, Fam91a1, Fanca, Fank1, Farp1, Fat1, Fat4, Fbf1, Fblim1, Fbln7, Fbp1, Fbp2, Fbxl7, Fbxo21, Fbxo31, Fbxo32, Fbxo5, Fbxw9, FCGR1A, Fcgr4, Fcna, Fem1b, Fen1, Fermt2, Fetub, Fez1, Fgd5, Fgf1, Fgfr2, Fgfr3, Fgfr4, Fhod3, Fignl1 (PMID 28973697)
- Filip1, Fkbp10, Fkbp1b, Fkbp4, Fli1, Flna, Flnb, Flt1, Flt4, Fmnl3, Fmo2, Fmo5, Fmod, Fn3k, Fnbp1l, Fnbp4, Fndc10, Fndc7, Fosl1, Foxs1, Fpr2, Frmd4a, Fscn1, Fstl3, Fubp1, Fuca1, Fuca2, Fus, Fxyd2, Fxyd4, Fxyd6, Fyn, Fzd2, Fzd3, Fzd6, G2e3, Gab1, Gabbr1, Gabpb1, Gabra3, Gabrb1, Gadd45b, Galk1, Galns, Galnt18, Galnt6, Galnt7, Gar1, Garem1, Garre1, Gask1b, Gata2, Gatad2a, Gbp3, Gch1, Gchfr, Gclc, Gclm, Gcn1, Gcnt2, Gdap10, Gdf10, Gdf15, Gdpd1, Gfpt2, Gfra1, Ggact, Ggnbp1, Ggnbp2, Ggta1, Gimap1-gimap5, Gimap4, Gimap6, Gimap8, Gimap9, Gins3, Gipc1, Gipc2, Gja1, Gja4, Gjb1, Gjb2, Gjb3, Gk, Gkn3, Gla, Gldc, Glis2, Glrx, Glul, Glyat, Glyctk, Gmnn, Gna13, Gng11, Gng12, Gngt2, Gnl3, Gnmt, Gnptg, Golm1, Golm2, Golt1a, Got1, Got2, Gpcpd1, Gpd2, Gpi1, Gpr135, Gpr155, Gprasp1, Gprc5a, Gprc5c, Gpsm1, Gpsm2, Gpx8, Gramd1b, Gramd1c, Grb7, Greb1, Grhl2, Grk3, Grtp1, Gsdme, Gse1, Gsta5, Gstm1, Gstm2, Gstm3, Gstm5, Gstm6, Gtf2f2, Gtf2ird1, Gucd1, Gulo, Gzma, H1f0, H2ac6, H2az1, H2-M1, H3f3a, Haao, Hacd2, Hacd3, Hacd4, Hadha, Haghl, Has1, Hat1, Haus4 (PMID 28973697)
- Haus6, Hbegf, Hcar2, Hck, Hdac11, Hdac6, Hdc, Hdhd3, Heatr1, Heg1, Herc4, Hes1, Hes6, Hey1, Hgd, Hgfac, Higd1b, Hilpda, Hip1r, Hk1, HLA-A, Hlf, Hmga1, Hmgb2, Hmgb3, Hnf1b, Hnf4a, Hnrnpa1, Hnrnpa3, Hnrnpd, Hnrnpf, Hoga1, Homer3, Hook1, Hook2, Hopx, Hoxb2, Hoxb3, Hoxb4, Hoxb5, Hoxb5os, Hoxb6, Hoxb8, Hoxb9, Hoxd3, Hoxd3os1, Hoxd8, Hoxd9, Hpcal1, Hpn, Hps4, Hpx, Hs3st1, Hsd17b10, Hsd17b11, Hsd17b8, Hspa2, Hspa8, Hunk, Huwe1, Hyal1, Hydin, Ica1, Icam1, Icam2, Icosl, Id1, Id2, Id3, Id4, Ier2, Ier3, Ier5, Ier5l, Ifi204, Ifi30, Ifi47, Ifitm1, Ifnar1, Ifnar2, Ifrd2, Ift22, Ift70b, Ift74, Ift80, Ift81, Ift88, Igf1r, Igfbp1, Igfbp2, Igfbp3, Igfbp7, Igsf11, Igsf3, Igsf5, Igtp, Ihh, Ikbke, Ikzf2, Il13ra1, Il15ra, Il17ra, Il17rb, Il1b, Il1r2, Il1rn, Il2rg, Il33, Il4ra, Ildr2, Hacl2, Impa1, Impa2, Impact, Inca1, Incenp, Ing1, Inmt, Ints6, Ints6l, Intu, Ip6k2, Ipmk, Drc11, Drc10, Iqgap2, Irag1, Irak3, Irf1, Irf4, Irf6, Irgm1, Irs2, Irx1, Isl1, Isyna1, Itga2b, Itga8, Itga9, Itgav, Itih4, Itm2c, Itpka, Itpr1, Itpr2, Itpr3, Itprid2, Ivd, Ivns1abp, Iws1 (PMID 28973697)
- Iyd, Jag2, Jam3, Jcad, Jmjd1c, Junb, Kansl3, Kat5, Kbtbd11, Kcnd3, Kcne4, Kcnh1, Kcnh2, Kcnip3, Kcnj16, Kcnj8, Kcnk1, Kcnk3, Kcnk5, Kcnn2, Kcnn4, Kctd1, Kctd14, Kdf1, Kdm5a, Kdm5c, Kdm6b, Kdm7a, Kdr, Keg1, Khdrbs3, Khk, KIAA1217, D630045J12Rik, KIAA1614, Kif22, Kif23, Kif26a, KIF4A, Kifc3, Kit, Kitl, Klc1, Klc3, Klc4, Klf12, Klf2, Klf5, Klf7, Klhl24, Klhl4, Klkb1, Kmt5c, Kng1, Knstrn, Kpna4, Krit1, Krt18, Krt19, Krt8, Krtcap3, Ksr1, Kyat1, Lad1, Lama1, Lama5, Lamb1, Large2, Larp7, Lbh, Lbp, Lbr, Lca5l, Lcat, Lcn2, Lcorl, Lcp2, Ldb2, Ldb3, Ldhb, Ldhd, Ldlrap1, Letmd1, Lhx1, Lhx6, Lig1, Lig3, Lima1, Limch1, Lims1, Lims2, Litaf, Llgl2, Lmnb1, Lmntd2, Lmo7, Lonrf1, Lonrf3, Lox, Lpar1, Lpcat1, Lpin2, Lpin3, Lpp, Lrat, Lratd2, Lrba, Lrig2, Lrp1, Lrp2, Lrp4, Lrrc1, Lrrc10b, Lrrc23, Lrrc28, Lrrc51, Lrrc71, Lrrc8c, Lrrk2, Lrwd1, Lsm2, Lsm6, Lsm8, Lsr, Lst1, Ltbp3, Luc7l2, Lxn, Ly6e, Lyrm9, Lyve1, Lzts3, Macrod1, Mad1l1, Mad2l1, Mad2l1bp, Maff, Mageh1, Magix, Mak, Mal, Mal2, Malat1, Man1a2, Manba, Map1b, Map1lc3b, Map2k5, Map3k21, Map3k5 (PMID 28973697)
- Map3k8, Map4k2, Map4k4, Map4k5, Map7, Mapk13, Mapk15, Mapre1, Mapt, Marcksl1, Marf1, Mark1, Marveld2, Marveld3, Mast4, Matr3, Mau2, Max, Mb21d2, Mbd1, Mbd4, Mbnl3, Mboat2, Mcc, Mcf2l, Mcm2, Mcm3, Mcm4, Mcm5, Mcm6, Mcoln2, Mcrip2, Mdk, Mdm2, Meak7, Mecom, Mecp2, Med1, Med19, Meis1, Meis2, Meox1, Mest, Mettl26, METTL2A, Mfap2, Mfap3l, Mfap4, Mfhas1, Slc68a1, Mfsd2a, Slc60a2b, Mfsd6, Slc67a2, Mgam, Mgat4a, Mgp, Mgst2, Mia, Mid1ip1, Midn, Mif, Mindy1, Mir17hg, Mir99ahg, Mis18a, Mix23, Mki67, Mkrn1, Mkrn2os, Mlf1, Mllt6, Mlph, Mlxipl, Mmd2, Mmgt2, Mmp14, Mmp2, Mmp7, Mmp9, Mmrn1, Mmrn2, Mob3c, Mpzl1, Mpzl2, Mrpl15, Mrps17, Mrtfb, Msc, Msi2, Msr1, Mt1, Mt3, Mtch2, Mtf2, Mthfd1l, Mthfd2, Mtm1, Mtmr11, Mtmr12, Mtss1, Mttp, Mup1, Mvb12a, Mxra7, Myc, Myct1, Myd88, Myef2, Myh11, Myl9, Mylk, Myo15b, Myo1b, Myo1d, Myo1e, Myo5b, Myo6, Myo7a, Myo7b, Myof, Myzap, N4bp1, N4bp2, N4bp3, Naa16, Naa25, Nadk2, Nanp, Nans, Nap1l5, Napsa, Nasp, Nat8f2, Nat8f4, Nat8l, Nav2, Ncald, Ncam1, Ncaph, Nceh1, Nck2, Ncmap, Ncoa4, Ndel1, Nebl, Nectin2, Nectin3, Nedd4l, Nedd9 (PMID 28973697)
- Nes, Neu2, Neurl2, Nfat5, Nfe2l2, Nfil3, Nfkb2, Nfkbia, Nfkbid, Nfkbie, Nfkbiz, Nfyb, Ngef, Nherf1, Nherf2, Nherf4, Nhsl1, Nhsl3, Niban1, Nin, Nipal2, Nipal3, Nipsnap1, Nlrp6, Noc2l, Noct, Nol4l, Nono, Nop58, Nostrin, Notch4, Notum, Nova2, Nox4, Npl, Npnt, Nr2f2, Nr2f6, Nr4a3, Nrarp, Nrbp2, Nrf1, Nrp1, Nrp2, Nrtn, Nrxn2, Nt5c1a, Nt5dc2, Nt5e, Ntn1, Ntrk3, Nubp1, Nucb2, Nudt14, Nudt19, Nudt4, Nup58, Nus1, Nusap1, Nutf2, Nxn, Nxpe4, Oaz2, Ociad2, Ocln, Odad3, Odc1, Ogdh, Olfml3, Oplah, P2rx1, P2rx2, P2rx7, Pabpc1, Pabpn1, Pafah1b1, Pafah1b3, Pafah2, Paip1, Pak1, Pakap, Pald1, Pals1, Pals2, Pank1, Panx1, Pard6b, Parvb, Patj, Patz1, Pawr, Paxip1, Pbdc1, Pbk, Pbx1, Pbx3, Pbxip1, Pcbd1, Pcbp3, Pcbp4, Pcdh1, Pcdh12, Pcgf6, Pclaf, Pcna, Pcp4l1, Pcsk5, Pctp, Pde10a, Pde4b, Pde4d, Pde5a, Pde6d, Pde7b, Pde9a, Pdgfb, Pdgfc, Pdk2, Pdk4, Pdlim1, Pdlim2, Pdlim3, Pdlim4, Pdlim5, Pdlim7, Pdxk, Pdzd2, Pdzk1, Pdzk1ip1, Pecam1, Peg3, Peli2, Perp, Pex1, Pfdn4, Pfkfb2, Pfn2, Pgap1, Pgap4, Pgap6, Pgcka1, Pgf, Pgm5, Pgpep1, Phactr4, Phb2, Phf14, Phf20l1, Phf6, Phldb2 (PMID 28973697)
- Phospho1, Pi4k2b, Picalm, Pierce2, Piezo1, Pigf, Pigl, Pigyl, Pik3ap1, Pik3c2a, Pik3ip1, Pik3r3, Pilrb1, Pim1, Pip5k1b, Pipox, Pisd-ps3, Pitpna, Pitpnc1, Pkhd1, Pklr, Pknox1, Pla2g12b, Pla2g4a, Pla2g7, Plac8, Plagl2, Plat, Plaur, Plcd3, Plec, Plek, Plekha1, Plekha5, Plekha6, Plekha7, Plekha8, Plekhb1, Plekhg1, Plekhh1, Plet1, Plin5, Plk1, Plk2, Plk4, Pllp, Plod2, Plp1, Plpp1, Pls3, Plscr1, Plscr2, Plxna2, Plxnb1, Plxnb2, Plxnd1, Pmepa1, Pnck, Pnisr, Pnkd, Pnma8b, Podxl, Pola1, Polb, Pold3, Polk, Polr3e, Pon1, Postn, Ppara, Ppargc1a, Ppat, Ppcdc, Ppfibp1, Ppil1, Ppip5k2, Ppm1f, Ppm1h, Ppm1k, Ppp1cc, Ppp1r10, Ppp1r12a, Ppp1r12b, Ppp1r14a, Ppp1r15b, Ppp1r1b, Ppp1r2, Ppp1r26, Ppp2r5c, Praf2, Prag1, Prc1, Prcp, Prdm10, Prdm16, Prickle2, Prim1, Prim2, Prkacb, Prkar1b, Prkcb, Prkcg, Prkch, Prkcz, Prkd2, Prkx, Prmt1, Prnd, Proc, Prom1, Prox1, Proz, Prpf39, Prps1l3, Prps2, Prr29, Prr5l, Prss29, Prss8, Psip1, Psmb8, Psmb9, Psmc3ip, Psmc4, Psmd10, Psmd7, Pspc1, Ptbp2, Ptgds, Ptger2, Ptger4, Ptges, Ptgr1, Ptgs1, Ptk7, Ptma, Ptp4a3, Ptpn1, Ptpn18, Ptpn2, Ptpn3, Ptprf, Ptprk, Ptx3, Pvt1, Pwwp2b, Pxn, Pxylp1, Pycard, Pyroxd2 (PMID 28973697)
- Qtrt1, Qtrt2, Rab10os, Rab11b, Rab11fip3, Rab11fip4, Rab11fip5, Rab14, Rab17, Rab20, Rab25, Rab27a, Rab36, Rab3ip, Rab4a, Rab6b, Rabggta, Rabl2, Racgap1, Rack1, Rad18, Rad51, Rad51ap1, Rad52, Raet1a, Ralgps2, Ramp1, Ramp3, Rap1gap, Rapgef3, Rapgef4, Rapgef5, Rarb, Rarres1, Rasd1, Rasgef1b, Rasgrp3, Rasip1, Rasl11a, Rasl12, Rassf1, Rassf10, Rassf6, Rassf7, Rbbp4, Rbbp7, Rbfox2, Rbfox3, Rbm20, Rbm25, Rbm3, Rbm46, Rbm48, Rbm4b, Rbm6, Rbp1, Rbpms, Rcc2, Rcn1, Rcsd1, Rdh10, Rdh11, Rdh14, Rdh16, Rdm1, Rec8, Rel, Rela, Relb, Reln, Renbp, Reps2, Retreg1, Retsat, Rexo5, Rfc3, Rfc5, Rflnb, Rfx2, Rfx5, Rfx7, Rgl3, Rgs11, Rgs12, Rgs16, Rgs2, Rgs4, Rgs5, Rgs7, Rhbg, Rhoc, Rhod, Rhoj, Rhou, Rhpn2, Rida, Rif1, Rims1, Rin2, Riok1, Riox1, Ripk2, Ripk3, Ripor2, Ripply3, Rmdn1, Rmnd5b, RNASE2, Rnaseh2b, Rnaseh2c, Rnd1, Rnf114, Rnf122, Rnf125, Rnf128, Rnf144a, Rnf144b, Rnf149, Rnf152, Rnf169, Rnf186, Rnf43, Robo4, Rogdi, Rorc, Rpa2, Rpgr, Rpl12, Rpl14, Rpl3, Rpl30, Rpl36a, Rpl5, Rpn1, Rprd1a, Rps17, Rps25, Rps27, Rps27l, Rps3, Rps6ka2, Rps9, Rragd, Rreb1, Rrm1, Rrm2, Rsad1, Rsph1, Rsph9, Rspo1 (PMID 28973697)
- Rspo3, Rtca, Rtp4, Rufy1, Rundc3b, Rxrg, S100a16, S100a9, S100pbp, Saa1, SAA2-SAA4, Saa3, Sac3d1, Sacs, Sall1, Samd10, Samd4, Samd5, Samm50, Sap30, Satb1, Saxo4, Sbno2, Scarf1, Schip1, Scnn1a, Sco2, Scrn1, Scrn2, Sdc4, Sdcbp2, Sec14l4, Sel1l3, Selenom, Sell, Selp, Sema3b, Sema3f, Sema4c, Sema4d, Sema7a, Sephs2, Serinc2, Serinc5, Serpina10, Serpina3g, Serpinb9, Sertad1, Sertad2, Sesn2, Sestd1, Setd5, Sf3a1, Sf3b3, Sf3b4, Sfpq, Sfrp1, Sfxn1, Sgip1, Sgk1, Sgk2, Sgms2, Sgo1, Sgpp1, Sgsm1, Sh2b2, Sh2d3c, Sh3bgr, Sh3bgrl2, Sh3bgrl3, Sh3bp4, Sh3bp5, Sh3gl2, Sh3gl3, Sh3rf1, Sh3yl1, Shank3, Shb, She, Shh, Shmt2, Shroom2, Shroom3, Shroom4, SIAH1, Sigirr, Sinhcaf, Sipa1l2, Sipa1l3, Ska2, Skil, Slbp, Slc10a6, Slc11a2, Slc12a2, Slc12a7, Slc13a2, Slc14a2, Slc15a2, Slc15a3, Slc16a2, Slc19a2, Slc1a3, Slc22a1, Slc22a15, Slc22a17, Slc23a1, Slc25a12, Slc25a13, Slc25a15, Slc25a20, Slc25a22, Slc25a34, Slc25a42, Slc25a48, Slc25a51, Slc27a2, Slc27a5, Slc2a1, Slc2a9, Slc30a2, Slc30a3, Slc30a4, Slc31a2, Slc34a2, Slc35a3, SLC35E2B, Slc35g1, Slc37a4, Slc38a2, Slc38a3, Slc38a4, Slc38a5, Slc39a14, Slc39a4, Slc40a1, Slc41a1, Slc44a4, Slc45a3, Slc47a1, Slc4a4, Slc4a7, Slc4a8, Slc52a3, Slc6a17, Slc6a6, Slc6a8, Slc6a9, Slc7a1, Slc7a4 (PMID 28973697)
- Slc7a5, Slc9a3, Slco2a1, Slco3a1, Slco4a1, Slf2, Slfn2, Slfn5, Slit2, Slmap, Smad1, Smad3, Smad5, Smagp, Smc2, Smim14, Smim22, Smndc1, Smox, Smpdl3b, Smtn, Sncaip, Snord104, Snord22, Snrnp48, Snrpd1, Snrpe, Sntb2, Snx10, Snx24, Snx6, Soat1, Socs2, Socs3, Socs5, Sod1, Sod2, Sorbs2, Sorcs2, Sord, Sorl1, Sowahb, Sox13, Sox17, Sox18, Sox4, Sox9, Sp1, Sp5, Spa17, Sparcl1, Spata13, Spata17, Spata24, Spc24, Spc25, Spef1, Speg, Sphk1, Spin1, Spink8, Spint1, Spint2, Spmip6, Spns2, Spon2, Spopl, Spp2, Spry1, Spry4, Spsb4, Sptlc3, Sqle, Srd5a1, Srd5a2, Srek1, Srfbp1, Srgap2, Srgap3, Srrm1, Srrm2, Srsf10, Srsf3, Srsf4, Srsf6, Srsf7, Srxn1, Ss18l1, Ssh2, Ssx2ip, St14, St3gal1, St3gal5, St3gal6, St6gal1, St6galnac5, St8sia6, Stab1, Stambpl1, Stap2, Stard10, Stard3, Stard4, Stat3, Stbd1, Stc1, Steap1, Sting1, Stk26, Stmn1, Stmn2, Ston2, Stox2, Strbp, Stx1b, Stx3, Styxl1, Suclg2, Sugct, Sult1c2, Sult1d1, Suox, Susd1, Susd2, Susd3, Susd4, Susd6, Swap70, Syce2, Syne2, Syngr1, Synm, Synpo2, Syt1, Sytl1, Sytl4, Taf15, Taf1d, Tagln, Tagln2, Tal1, Tamalin, Tamm41, Tanc2, Tap1, Tapt1, Tatdn1, Tbc1d1, Tbc1d8, Tbce (PMID 28973697)
- Tbpl1, Tbx2, Tbx3, Tcea2, Tceal9, Tcf15, Tcf19, Tcf21, Tcf24, Tcf3, Tcf4, Tcf7, Tcim, Ten1, Tes, Tesc, Tesk2, Tex30, Tfap2a, Tfcp2l1, Tfpi2, Tgfa, Tgfb1i1, Tgif1, Tgm2, Tgoln1, Thap2, Them7, Thrap3, Thyn1, Tie1, Tifa, Timeless, Timm9, Timp1, Tinag, Tinagl1, Tipin, Tirap, Tjp2, Tjp3, Tk1, Tlcd3a, Tlcd5, Tle3, Tle4, Tln1, Tlr12, Tlr2, Tm4sf1, Tm4sf4, Tmbim4, Tmc4, Tmc5, Tmc6, Tmem107, Tmem119, Tmem125, Tmem132a, Tmem140, Tmem143, Tmem144, Tmem158, Tmem164, Tmem17, Tmem176a, Tmem176b, Tmem184a, Tmem191, Tmem212, Tmem213, Tmem218, Tmem229b, Tmem231, Tmem238, Tmem25, Tmem255a, Cdc50b, Tmem37, Tmem44, Tmem47, Tmem51, Tmem52, Tmem88, Tmpo, Tmprss2, Tmsb4x, Tmt1a, Tnf, Tnfaip1, Tnfaip2, Tnfaip3, Tnfaip8l1, Tnfrsf12a, Tnfrsf1b, Tnfrsf21, Tnip1, Tnk1, Tnk2, Tnrc18, Tnrc6a, Tns3, Togaram2, Tom1l1, Tomm20, Top1, Top2a, Topbp1, Tor4a, Trp53inp1, Tpd52, Tpd52l1, Tpm1, Tpm2, Tpm4, Tprkb, Tra2a, Traf3, Traf3ip2, Traf4, Trank1, Trappc4, Trdmt1, Trib1, Trib2, Trim2, Trim21, Trim25, Trim37, Trim7, Trmt13, Trmt9b, Trpm4, Trpm7, Trpv4, Trpv6, Tsc22d1, Tsc22d4, Tspan13, Tspan15, Tspan18, Tspan2, Tspan33, Tspan6, Tspan9, Tspyl3, Tspyl4, Tst, Tstd1, Ttc3 (PMID 28973697)
